Reaction: S-Adenosyl-L-methionine + N-Acetylserotonin <-> S-Adenosyl-L-homocysteine + Melatonin (SABIO-RK)

Oryza sativa: acetylserotonin O-methyltransferase (EC 2.1.1.4).
  N-Acetylserotonin + S-Adenosyl-L-methionine => Melatonin + S-Adenosyl-L-homocysteine; rate law Michaelis-Menten; recombinant; pH 7.7, 55 °C; concentration(S-Adenosyl-L-methionine) 0.001 M, concentration(N-Acetylserotonin) 0 to 0.0025 M, Vmax 1.5e-07 mol s^-1 g^-1, Km(N-Acetylserotonin) 0.000222 M